A4gnt (MGI:MGI:2143261)
GO-CAM causal activity model. Organism: Mus musculus.

Annotated activities:
- A4gnt has acetylglucosaminyltransferase activity [GO_REF:0000008]
- A4gnt acts causally upstream of or within negative regulation of epithelial cell proliferation (occurs in stomach pyloric region) [PMID 22307328]
- A4gnt acts causally upstream of or within protein O-linked glycosylation (occurs in mucous neck cell of gastric gland; occurs in alimentary system mucosa) [PMID 22307328]
- A4gnt acts causally upstream of or within negative regulation of epithelial cell proliferation (occurs in stomach glandular region epithelium) [PMID 22307328]
- A4gnt acts causally upstream of or within glycoprotein biosynthetic process [GO_REF:0000008]
Other statements:
- A4gnt has no recorded location [GO_REF:0000015]